N-acetylneuraminate degradation in Haemophilus influenzae (strain PittEE)

Class: Amino-sugar metabolism

Sub-pathway: D-fructose 6-phosphate from N-acetylneuraminate
Step 2 of 5: N-acetylmannosamine kinase, gene nanK (CGSHiEE_02565), UniProt A5UB07, EC 2.7.1.60
  an N-acyl-D-mannosamine + ATP = an N-acyl-D-mannosamine 6-phosphate + ADP + H(+) [RHEA:23832]
  Evidence for the pathway: by sequence model
Step 5 of 5: Glucosamine-6-phosphate deaminase, gene nagB (CGSHiEE_02580), UniProt A5UB10, EC 3.5.99.6
  alpha-D-glucosamine 6-phosphate + H2O = beta-D-fructose 6-phosphate + NH4(+) [RHEA:12172]
  Regulation: Allosterically activated by N-acetylglucosamine 6-phosphate (GlcNAc6P).
  Evidence for the pathway: by sequence model
